Poxvirus-OPG065 inhibition of ISG15 conjugation (Human-Poxvirus)
Organism: Homo sapiens, Vaccinia virus WR
Type: Gene Ontology causal activity model

Activities in causal order:
1. protein sequestering activity, enabled by OPG065 [direct assay: PMID 24257616]
   input: ISG15 [PMID 24257616]
   occurs in: cytoplasm [PMID 24257616]
   part of: symbiont-mediated suppression of host ISG15-protein conjugation [PMID 24257616]
   directly negatively regulates (-) step 5 (ISG15 protein tag activity) [direct assay: PMID 24257616]
2. ISG15 activating enzyme activity, enabled by UBA7 [direct assay: PMID 16428300]
   occurs in: cytoplasm [PMID 29743376]
   part of: ISG15-protein conjugation (part of innate immune response) [PMID 16428300]
   directly positively regulates (+) step 3 (UBE2L6 ISG15 transferase activity) [direct assay: PMID 16407192]
3. ISG15 transferase activity, enabled by UBE2L6 [direct assay: PMID 15131269]
   occurs in: cytoplasm [PMID 16009940]
   part of: ISG15-protein conjugation (part of innate immune response) [PMID 15131269]
   directly positively regulates (+) step 4 (HERC5 ISG15 ligase activity) [direct assay: PMID 16407192]
4. ISG15 ligase activity, enabled by HERC5 [direct assay: PMID 16407192]
   occurs in: cytoplasm [PMID 16407192]
   part of: ISG15-protein conjugation (part of innate immune response) [PMID 16407192]
   directly positively regulates (+) step 5 (ISG15 protein tag activity) [direct assay: PMID 16407192]
5. protein tag activity, enabled by ISG15 [direct assay: PMID 16407192]
   occurs in: cytoplasm [PMID 24257616]
   part of: ISG15-protein conjugation (part of innate immune response) [PMID 16407192]

Gene products: HERC5, ISG15, OPG065, UBA7, UBE2L6